Pathway figure: Gene expression changes in aging retinal microglia: relationship to microglial support functions and regulation of activation
Paper: Gene expression changes in aging retinal microglia: relationship to microglial support functions and regulation of activation. Wenxin Ma, et al. Neurobiol Aging. ;34(10):2310-2321. PMC3706521, Figure 3
Possible Homo sapiens genes, matched automatically to the figure's text: IL3, GRB2, PPIA, DIABLO, BAD, GAB2, JUN, ELK1, RELA, IL4, EGFR, FAS, SP1, TERT, IGF1, LBP, CD14, PAK1

Caption: Signaling pathways involved in the regulation of microglial immune activities were highlighted in the analyses of genes whose expression varied significantly as a function of age. Aging-related genes are indicated either in green (down-regulated) or in red (up-regulated) (for 3-month to 24-month comparisons). The most prominently represented pathways included (A) IL17 signaling, (B) ceramide signaling, (C) IL3 signaling, (D) IL1 signaling, (E) estrogen-dependent signaling, (F) nitric oxide signaling, and (G) lipopolysaccharide (LPS)-stimulated MAPK signaling.
